Organism: Homo sapiens
Category: Drug Action

Compounds and other labels in the diagram:
Propylparaben

Pathway: Propylparaben Drug Metabolism Action Pathway (SMP0145106, PW146774)